The retinoid cycle in cones (daylight vision)

Organism: Homo sapiens
Source: Reactome R-HSA-2187335; GO: retinoid metabolic process (GO:0001523)

Rods and cones share the same mechanism for the phototransduction process but perform functionally different roles. Although cone photoreceptors make up around 5% of all photoreceptor cells and are outnumbered 20 to 1 by rod photoreceptors, they mediate daylight vision in the human eye whereas rods mediate twilight vision. Also, cones are around 100-times less light-sensitive than rods thereby depriving us of colour vision in dark conditions in which cones cannot function. Rod function saturates in even moderate amounts of light whereas cones can adjust to even very bright light conditions, a process called light adaptation. In bright conditions, rods can take up to one hour to regain their sensitivity whereas cones can recover in a few minutes, a process called dark adaptation and which allows us to retain visual perception in changing light conditions.
Cone cells express three types of opsin which allow colour discrimination. Long Wavelength Sensitive Opsin (OPN1LW) detects red , Short Wavelength Sensitive Opsin (OPN1SW) detects blue, and Medium Wavelength Sensitive Opsin (OPN1MW) detects green regions of the light spectrum.
In the canonical retinoid (visual) cycle, the visual chromophore is regenerated in reactions involving the rod outer segments (ROS) and the retinal pigment epithelium (RPE). For cones, chromophore recycling is independent of the RPE and instead involves Muller cells in the retina which supply the chromophore selectively to cones. The molecular steps of the cone retinoid (visual) cycle are outlined in this section. The ability of cones to react to bright and differing light conditions means it has to regenerate the chromophore much quicker than rods. All-trans-retinol (atROL) released from cone outer segments is taken up by Muller cells where it is directly isomerized back to 11-cis-retinol (11cROL) then esterified by LRAT. When required, these 11-cis-retinyl esters can be hydrolysed by 11-cis-RE hydrolases back to 11cROL then oxidised in the cone photoreceptor cell to regenerate 11-cis-retinal (11cRAL), the visual chromophore (see reviews von Lintig 2012, Wang & Kefalov 2011, Kefalov 2012, Wolf 2004).
References, PMID: 21111842, 22074928, 15384919, 22074927

Parent pathway: Visual phototransduction

Steps in order:

Reaction 1: A REH hydrolyses 11cRE to 11cROL
Equation: 11cRPALM [lipid droplet] + H2O [cytosol] → 11cROL [cytosol] + PALM [early endosome] + H+ [cytosol]
Catalysed by: retinyl ester hydrolase [plasma membrane], 11-cis-retinyl-palmitate hydrolase activity (EC 3.1.1.63)
This human event has been inferred from an as-yet-uncharacterised protein which has been demonstrated to possess retinyl ester hydrolase (REH) activity in chicken retina to hydrolyse 11-cis-retinyl palmitate (11cRPALM) to 11-cis-retinol (11cROL) (Bustamante et al. 1995).
Where:
  11cRPALM = 11-cis-retinyl palmitate
  11cROL = 11-cis-retinol
  PALM = hexadecanoate
References, PMID: 8594936
Leads to: step 2

Reaction 2: 11cROL translocates from Muller cells to cone photoreceptor cells
Equation: 11cROL → 11cROL
Location: cytosol
Catalysed by: RBP3 [extracellular region], retinoid binding
The transfer of 11-cis-retinol (11cROL) from Muller cells to cone photoreceptor cells is thought to be mediated by interphotoreceptor retinoid-binding protein RBP3 (Liou et al. 1989, Fong & Bridges 1988) but the mechanism is poorly understood (Gonzalez-Fernandez & Ghosh 2008).
References, PMID: 17222825, 3170584, 2542268
Leads to: step 3

Reaction 3: 11cRDH oxidises 11cROL to 11cRAL
Equation: 11cROL + NADP+ → NADPH + 11cRAL + H+
Location: cytosol
Catalysed by: 11cRDH [endoplasmic reticulum membrane], all-trans-retinol dehydrogenase (NADP+) activity (EC 1.1.1.300)
11-cis-specific retinol dehydrogenase (11cRDH) activity found in chicken retina mediates the oxidation of 11-cis-retinol (11cROL) to 11-cis-retinal (11cRAL) using NADP+ as cofactor (Mata et al. 2002). The chicken protein that possesses this activity has not yet been identified. The actual enzyme responsible remains to be identified in human, even as evidence exists for this activity and for the alternative retinoid (visual) cycle in cones (Wang & Kefalov 2009). 11cRAL is the visual chromophore that is able to bind to opsins.
Where:
  11cRAL = 11-cis-retinal
References, PMID: 12367507, 19781940
Leads to: step 6, step 5, step 4

Reaction 4: OPN1SW binds 11cRAL
Equation: 11cRAL [cytosol] + OPN1SW [photoreceptor disc membrane] → 11cRAL-OPN1SW [photoreceptor disc membrane] + H2O [cytosol]
Human apo opsin proteins covalently bind the chromophore 11-cis-retinal (11cRAL) via a Schiff base linkage to a lysine residue in the seventh transmembrane alpha helix that is conserved in all known opsins (see review Shichida & Matsuyama 2009). The Schiff base linkage effectively results in an 11-cis-retinyl (11c-retinyl) group covalently linking to a lysine residue of opsins with subsequent loss of water. The three human cone opsins are Long Wavelength Sensitive Opsin (OPN1LW), Short Wavelength Sensitive Opsin (OPN1SW) and Middle Wavelength Sensitive Opsin (OPN1MW), sensing red, blue and green regions of the light spectrum, respectively (Nathans et al. 1986, Nathans et al. 1986b, Oprian et al. 1991).
Where:
  11cRAL-OPN1SW: with N6-(11-cis)-retinylidene-L-lysine
References, PMID: 1742276, 2937147, 3485310, 19720651
Leads to: step 7

Reaction 5: OPN1LW binds 11cRAL
Equation: 11cRAL [cytosol] + OPN1LW [photoreceptor disc membrane] → H2O [cytosol] + 11cRAL-OPN1LW [photoreceptor disc membrane]
Human apo opsin proteins covalently bind the chromophore 11-cis-retinal (11cRAL) via a Schiff base linkage to a lysine residue in the seventh transmembrane alpha helix that is conserved in all known opsins (see review Shichida & Matsuyama 2009). The Schiff base linkage effectively results in an 11-cis-retinyl (11c-retinyl) group covalently linking to a lysine residue of opsins with subsequent loss of water. The three human cone opsins are Long Wavelength Sensitive Opsin (OPN1LW), Short Wavelength Sensitive Opsin (OPN1SW) and Middle Wavelength Sensitive Opsin (OPN1MW), sensing red, blue and green regions of the light spectrum, respectively (Nathans et al. 1986, Nathans et al. 1986b, Oprian et al. 1991).
Where:
  11cRAL-OPN1LW: with N6-(11-cis)-retinylidene-L-lysine
References, PMID: 1742276, 2937147, 3485310, 19720651
Leads to: step 7

Reaction 6: OPN1MW binds 11cRAL
Equation: 11cRAL [cytosol] + OPN1MW [photoreceptor disc membrane] → 11cRAL-OPN1MW [photoreceptor disc membrane] + H2O [cytosol]
Human apo opsin proteins covalently bind the chromophore 11-cis-retinal (11cRAL) via a Schiff base linkage to a lysine residue in the seventh transmembrane alpha helix that is conserved in all known opsins (see review Shichida & Matsuyama 2009). The Schiff base linkage effectively results in an 11-cis-retinyl (11c-retinyl) group covalently linking to a lysine residue of opsins with subsequent loss of water. The three human cone opsins are Long Wavelength Sensitive Opsin (OPN1LW), Short Wavelength Sensitive Opsin (OPN1SW) and Middle Wavelength Sensitive Opsin (OPN1MW), sensing red, blue and green regions of the light spectrum, respectively (Nathans et al. 1986, Nathans et al. 1986b, Oprian et al. 1991).
Where:
  11cRAL-OPN1MW: with N6-(11-cis)-retinylidene-L-lysine
References, PMID: 1742276, 2937147, 3485310, 19720651
Leads to: step 7

Reaction 7: Photons induce isomerisation of 11c-retinyl to at-retinyl
Equation: Photon [extracellular region] + 11c-retinyl-cone opsins [photoreceptor disc membrane] → at-retinyl-cone opsins [photoreceptor disc membrane]
Upon photon absorption, 11-cis-retinal (11cRAL) is isomerised to all-trans-retinal (atRAL). The structure of cone opsins which can ultimately activate G-proteins to initiate phototransduction is denoted as R* (Fan et al. 2002). R* is still bound to atRAL at this stage. The isomerisation is a very fast photochemical process (femtoseconds) (Schoenlein et al. 1991) followed by slower events described in the following reaction.
Where:
  11c-retinyl-cone opsins = any of 11cRAL-OPN1LW, 11cRAL-OPN1MW, 11cRAL-OPN1SW
  at-retinyl-cone opsins = any of at-retinyl-OPN1LW, at-retinyl-OPN1MW, at-retinyl-OPN1SW
  at-retinyl-OPN1LW: with N6-3,4-didehydroretinylidene-L-lysine
  at-retinyl-OPN1MW: with N6-3,4-didehydroretinylidene-L-lysine
  at-retinyl-OPN1SW: with N6-3,4-didehydroretinylidene-L-lysine
References, PMID: 12177057, 1925597, 17289671
Leads to: step 8

Reaction 8: at-retinyl is hydrolysed from R* to release atRAL
Equation: at-retinyl-cone opsins [photoreceptor disc membrane] + H2O [cytosol] → atRAL [cytosol] + Cone apo-opsins [photoreceptor disc membrane]
After the very fast isomerisation of the 11-cis-retinyl (11c-retinyl) group to the all-trans-retinyl (at-retinyl) group attached to opsins by light stimulation, slower events lead to exposure of at-retinyl group to the aqueous environment, resulting in the hydrolysis of the Schiff base linkage. Although other intermediate products are formed, the ultimate result is the release of all-trans-retinal (atRAL) from opsins, with apo-opsins being reformed (Baumann & Bender 1973). These series of slow decay reactions are called light bleaching of opsin and ends when atRAL, which can diffuse across membranes to the cytosol, is reduced to all-trans-retinol (atROL)
Where:
  atRAL = all-trans-retinal
  Cone apo-opsins = any of OPN1LW, OPN1MW, OPN1SW
References, PMID: 4772407
Leads to: step 9

Reaction 9: atRAL is reduced to atROL
Equation: NADPH + atRAL + H+ → atROL + NADP+
Location: cytosol
Catalysed by: DHRS3 [photoreceptor outer segment membrane], all-trans-retinol dehydrogenase (NADP+) activity (EC 1.1.1.300)
All-trans-retinal (atRAL) can diffuse across membranes to the cytosol and is reduced to all-trans-retinol (atROL) by the action of a short-chain dehydrogenase/reductase 3 using NADP+/NADPH as cofactor (Haeseleer et al. 1998).
Where:
  atROL = all-trans-retinol
References, PMID: 9705317
Follows, from another pathway: NRPE dissociates to atRAL and PE (in The canonical retinoid cycle in rods (twilight vision))
Leads to: step 10

Reaction 10: RBP3 regulates atROL taken up by Muller cells
Equation: atROL → atROL
Location: cytosol
Catalysed by: RBP3 [extracellular region], retinoid binding
All-trans-retinol (atROL), the product of the reduction of all-trans-retinal (atRAL) released from rod and cone opsins, needs to be regenerated back to the visual chromophore 11-cis-retinal (11cRAL). For the regenerative steps, rods transports atROL back into the retinal pigment epithelium (RPE) while cones utilise Muller cells. Although interphotoreceptor retinoid-binding protein (RBP3, IRBP) (Fong & Bridges 1988, Fong et al. 1990) is not thought to be required to move all-trans-retinol (atROL) from photoreceptor cells to the retinal pigment epithelium (RPE) or Muller cells, it may function to regulate retinoid trafficking and possibly protect retinoids from biochemical damage. RBP3 is secreted by photoreceptor cells into the interphotoreceptor matrix (IPM), where, being a larger protein (135kDa) than the IPM space, becomes trapped (see mini-review Gonzalez-Fernandez & Ghosh 2008). It is through this space that retinoids move between Muller cells and cone photoreceptor outer segments during the cone retinoid cycle.
References, PMID: 17222825, 3170584, 2303470
Follows, from another pathway: RDH12 reduces atRAL to atROL (in The canonical retinoid cycle in rods (twilight vision)); RDH8 reduces atRAL to atROL (in The canonical retinoid cycle in rods (twilight vision))
Leads to: step 11

Reaction 11: RLBP1 binds atROL to form RLBP1:atROL
Equation: atROL + RLBP1 → RLBP1:atROL
Location: cytosol
Retinaldehyde-binding protein 1 (RLBP1, also called cellular retinaldehyde-binding protein, CRALBP) (Crabb et al. 1998) binds 11cROL (He et al. 2009) and is thought to enhance the activity of isomerase II and ARAT in experiments performed in cone-rich eyes from chickens (Mata et al. 2002, Mata et al. 2005).
Where:
  RLBP1:atROL = complex of atROL, RLBP1
References, PMID: 19846785, 12367507, 9541407, 16128572
Leads to: step 12

Reaction 12: An atROL isomerase isomerises atROL to 11cROL
Equation: RLBP1:atROL → RLBP1:11cROL
Location: cytosol
Catalysed by: atROL isomerase [endoplasmic reticulum membrane], retinol isomerase activity (EC 5.2.1.7)
The canonical rod retinoid (visual) cycle is too slow to account for the photosensitivity of cones in bright light conditions. Novel enzyme activities demonstrated in ground-squirrel and chicken retinas produce a novel pathway of chromophore regeneration specific for cones. The first reaction in Muller cells, the isomerization of all-trans-retinol (atROL) to 11-cis-retinol (11cROL), is mediated by an as-yet-uncharacterised atROL isomerase (Mata et al. 2002, Mata et al. 2005). This reaction is proposed to take place in all vertebrates including humans (Wang & Kefalov 2009). Sphingolipid delta(4)-desaturase DES1 (DEGS1), an enzyme involved in sphingolipid de-novo biosynthesis, was recently found to possess retinoid isomerisation activity in chicken retinas but its physiological relevance in the synthesis of 11cROL remains inconclusive (Kaylor et al. 2013, Kiser et al. 2014).
Where:
  RLBP1:11cROL = complex of RLBP1, 11cROL
References, PMID: 12367507, 23143414, 23905688, 19781940, 16128572
Leads to: step 13

Reaction 13: AWAT2 transfers PALM to 11cROL forming 11cRPALM
Equation: PALM-CoA + RLBP1:11cROL → RLBP1:11cRPALM + CoA-SH
Location: cytosol
Catalysed by: AWAT2 [endoplasmic reticulum membrane], retinol O-fatty-acyltransferase activity (EC 2.3.1.76)
The esterification of alcohols with fatty acids is the favoured mechanism to form esterified forms of sterols, di- and triacylglycerols, and retinoids for storage. In the RPE and Muller cells of the eye, formation of retinyl esters is an essential step in the enzymatic regeneration of the visual chromophore 11-cis-retinal (11cRAL). Acyl-CoA wax alcohol acyltransferase 2 (AWAT2, aka Multifunctional O-acyltransferase, MFAT) (Yen et al. 2005) is an ER-membrane protein with a broad substrate specificity that can also esterify 11-cis retinol (11cROL) (Kaylor et al. 2014). The most common fatty acid is palmitate, forming retinyl palmitate (11cRPALM). Retinyl esters form into lipid droplets called retinosomes. In the previous step, retinol isomerase activity produces a mixture of retinol isomers (9-cis, 11-cis, 13-cis and all-trans-retinol) of which 11cROL only constitutes around 1% of the mixture. AWAT2’s preferential activity towards 11cROL has been proposed to be due to an allosteric modulation of AWAT2 by either bound (to RLBP1) or free 11cis-retinyl esters such as 11cRPALM. 11cRPALM impedes the acyl transfer onto 9-cis, 13-cis and all-trans retinols by making allosterically-induced changes in the active site of AWAT2 (Arne et al. 2017).
Where:
  PALM-CoA = palmitoyl-CoA(4-)
  RLBP1:11cRPALM = complex of 11cRPALM, RLBP1
  CoA-SH = coenzyme A(4-)
References, PMID: 24799687, 28096191, 16106050

Members (7): AWAT2, DHRS3, OPN1LW, OPN1MW, OPN1SW, RBP3, RLBP1